Organism: Saccharomyces cerevisiae S288C
Source: CYC2008 curated catalogue

Subunits:
RAD2
RAD3
SSL1
SSL2
TFB1
TFB2
TFB4

Method: Affinity Capture-Western
References: PMID 8855246

Complex: nucleotide-excision repair factor 3 complex